Ligands:
Approved drug: luspatercept (fusion protein, binding; pKd 10.1; human; PMID 24658078)
Approved drug: sotatercept (fusion protein, binding; human; PMID 37026714)

Target: BMP-6